Organism: Homo sapiens

Regulation collected from pathway and interaction resources:
- FOXP3 (Forkhead box protein P3) regulates transcription of [this gene product] [HTRIdb; PMID 20554955]

Intercellular roles and location: intracellular

Target: ZNF658
Identifier: Q5TYW1
Protein name: Zinc finger protein 658